Schematic presentation of proposed signal pathway for regulating LCN2 gene expression in esophageal carcinoma cells
Cell Signaling Pathway in 12-O-Tetradecanoylphorbol-13-acetate-Induced LCN2 Gene Transcription in Esophageal Squamous Cell Carcinoma. Lingying Meng, et al. Biomed Res Int. 2017;2017:9592501. PMC5642883, Figure 8

Schematic presentation of proposed signal pathway for regulating LCN2 gene expression in esophageal carcinoma cells. Xs, transcription factors bound to TPA-responsive element, such as MISP, KLF10, KLF15, PPP1R18, and RXRβ. TRE, TPA-responsive element.

Automatic matches of the figure's words to Homo sapiens gene names (unchecked): MAPK3, LCN2, MAPK1, TREH, MAP2K1, MAP2K2
